Possible Homo sapiens genes, matched automatically to the figure's text: RFC1, CBS, MTRR, MTR, MTHFR, GART, TYMS

Caption: Overview of the folate metabolic pathway. Folates require several transport systems to enter the cells, the best characterized being the reduced folate carrier (RFC1). Methylenetetrahydrofolate reductase (MTHFR) reduces 5,10-methylenetetrahydrofolate (5,10-MTHF) to 5-methyltetrahydrofolate (5-MTHF). Subsequently, methionine synthase (MTR) transfers a methyl group from 5-MTHF to homocysteine (Hcy) forming methionine (Met) and tetrahydrofolate (THF). Methionine is then converted to S-adenosylmethionine (SAM) in a reaction catalyzed by methionine adenosyltransferase (MAT). Most of the SAM generated is used in transmethylation reactions, whereby SAM is converted to S-adenosylhomocysteine (SAH) by DNA methyltransferases (DNMTs) that transfer the methyl group to the DNA. Vitamin B12 (or cobalamin) is a cofactor of MTR, and methionine synthase reductase (MTRR) is required for the maintenance of MTR in its active state. If not converted into methionine, Hcy can be condensed with serine to form cystathionine in a reaction catalyzed by cystathionine β-synthase (CBS), which requires vitamin B6 as a cofactor. Cystathionine can be then utilized to form the antioxidant compound glutathione (GSH). Another important function of tetrahydrofolate derivatives is in the de novo synthesis of DNA and RNA precursors, where they are used by thymidylate synthase (TYMS) and methylenetetrahydrofolate dehydrogenase (MTHFD) for the synthesis of nucleic acid precursors. MTHFD is a trifunctional enzyme that interconverts tetrahydrofolate derivatives for purine, methionine and thymidylate synthesis. TYMS requires 5,10-MTHF and deoxyuridine monophosphate (dUMP) for the production of to deoxythymine monophospate (dTMP) and dihydrofolate (DHF) in the de novo synthesis of pyrimidines. Other enzymes participate in folate metabolism, among them phosphoribosylglycinamide transformylase (GART) which is a protein required for purine synthesis.
Paper: Polymorphisms in folate-metabolizing genes, chromosome damage, and risk of Down syndrome in Italian women: identification of key factors using artificial neural networks. Fabio Coppedè, et al. BMC Med Genomics. 2010;3:42-42. PMC2949778, F1
Pathway figure: Folate metabolic pathway
